perfluoro-n-nonanoic acid
Mus musculus, Comparative Toxicogenomics Database, MeSH C101816

Perfluoro-n-nonanoic acid results in increased expression of mRNA:
- Acaa1b, Acadl, Acot1, Acot2, Adtrp, Aldh3a2, Arpp19, Atad3a, Cpt2, Crat, Creb3l3, Csrp3, Cyp2c55, Cyp2c65, Cyp4a31, Cyp4f15, Dbi, Decr1, Dhrs4, Ech1, Eci1, Eci2, Entpd5, Gstm3, Gstm4, Gstt2, Hsdl2, Mat2a, Mpp1, Nagk, Nceh1, Pank1, Pctp, Peg3, Rab9, Rapgef4, Rarres1, Slc22a5, Slc25a20, Srxn1, St3gal5, Tmtc2, Treh, Ttc39a, Vwa8 (PMID 28558994)
- Abca1, Abcc2, Abcc3, Abcc4, Abcg1, Abcg2, Abcg5, Abcg8 (PMID 29112762)
- Acox1, Cyp17a1, Cyp2b10, Cyp3a11, Pex11a, Pxmp4 (PMID 25543169)
- Hoxa5, Hoxb7, Hoxc5, Hoxd10, Pdx1, Zeb1 (PMID 32534105)
- Cyp4a14, Ehhadh, Fabp1, Mogat1, Nos2 (PMID 23567314)
- Cd36, Cidec, Lpl, Scd1 (PMID 28049043)
- Cyp4a10, Pdk4 (PMID 25689681)
- Nr1h3 (PMID 25949234)
- Ppara (PMID 23470359)

Perfluoro-n-nonanoic acid results in decreased expression of mRNA:
- Abcb11, Cyp27a1, Cyp7a1, Cyp7b1, Cyp8b1, Slco1a1, Slco1b2 (PMID 29112762)
- Abcb1b, Abcc4, Ccnd1, Cyp1a1, Gclc, Ppargc1a, Serpina1a (PMID 23567314)
- Cyp11a1, Hsd17b3, Hsd3b1, Star (PMID 30294798)
- Apoc3 (PMID 28049043)
- Mbl2 (PMID 25543169)

Perfluoro-n-nonanoic acid results in decreased expression of protein:
- Cyp11a1, Hsd17b3, Hsd3b1, Pcna, Star (PMID 30294798)
- Hoxb7 (PMID 32534105)

Perfluoro-n-nonanoic acid affects the expression of mRNA:
- Cpt1b, Pdk4, Scd1 (PMID 23567314)

Perfluoro-n-nonanoic acid results in increased activity of protein:
- Nr1i3, Ppara (PMID 30203046)
- Nfe2l2 (PMID 30114225)

Perfluoro-n-nonanoic acid affects the expression of protein:
- Hoxc5 (PMID 32534105)

Perfluoro-n-nonanoic acid results in decreased activity of protein:
- Stat5b (PMID 30114225)

Interactions in context:
- [Dietary Fats co-treated with perfluoro-n-nonanoic acid] results in decreased expression of ACAT2 mRNA (PMID 33483757)
- [perfluorooctanoic acid co-treated with perfluorooctane sulfonic acid co-treated with perfluoro-n-nonanoic acid co-treated with perfluorohexanesulfonic acid co-treated with ammonium 2,3,3,3-tetrafluoro-2-(heptafluoropropoxy)-propanoate] results in decreased expression of ACE2 mRNA (PMID 36270329)
- [Dietary Fats co-treated with perfluoro-n-nonanoic acid] results in increased expression of ACOT1 mRNA (PMID 33483757)
- [Dietary Fats co-treated with perfluoro-n-nonanoic acid] results in increased expression of ACOT2 mRNA (PMID 33483757)
- [perfluorooctane sulfonic acid co-treated with perfluorooctanoic acid co-treated with perfluoro-n-nonanoic acid co-treated with perfluorohexanesulfonic acid co-treated with ammonium 2,3,3,3-tetrafluoro-2-(heptafluoropropoxy)-propanoate] results in increased expression of ADIPOQ mRNA (PMID 39111555)
- [PPARA gene mutant form results in increased susceptibility to perfluoro-n-nonanoic acid] which results in increased expression of AKR1B7 mRNA (PMID 25949234)
- [perfluorooctanoic acid co-treated with perfluorooctane sulfonic acid co-treated with perfluoro-n-nonanoic acid co-treated with perfluorohexanesulfonic acid co-treated with ammonium 2,3,3,3-tetrafluoro-2-(heptafluoropropoxy)-propanoate] results in decreased expression of ALAS2 mRNA (PMID 36270329)
- [perfluorooctanoic acid co-treated with perfluorooctane sulfonic acid co-treated with perfluoro-n-nonanoic acid co-treated with perfluorohexanesulfonic acid co-treated with ammonium 2,3,3,3-tetrafluoro-2-(heptafluoropropoxy)-propanoate] results in decreased expression of ANPEP mRNA (PMID 36270329)
- PPARA gene mutant form inhibits the reaction [perfluoro-n-nonanoic acid results in decreased expression of APOC3 mRNA] (PMID 28049043)
- [Dietary Fats co-treated with perfluoro-n-nonanoic acid] results in increased expression of AQP3 mRNA (PMID 33483757)
- PPARA gene mutant form inhibits the reaction [perfluoro-n-nonanoic acid results in increased expression of CD36 mRNA] (PMID 28049043)
- [Dietary Fats co-treated with perfluoro-n-nonanoic acid] results in decreased expression of CES1B mRNA (PMID 33483757)
- [Dietary Fats co-treated with perfluoro-n-nonanoic acid] results in increased expression of CES2C mRNA (PMID 33483757)
- [Dietary Fats co-treated with perfluoro-n-nonanoic acid] results in increased expression of CIDEA mRNA (PMID 33483757)
- [Dietary Fats co-treated with perfluoro-n-nonanoic acid] results in increased expression of CIDEC mRNA (PMID 33483757)
- PPARA gene mutant form inhibits the reaction [perfluoro-n-nonanoic acid results in increased expression of CIDEC mRNA] (PMID 28049043)
- [perfluorooctanoic acid co-treated with perfluorooctane sulfonic acid co-treated with perfluoro-n-nonanoic acid co-treated with perfluorohexanesulfonic acid co-treated with ammonium 2,3,3,3-tetrafluoro-2-(heptafluoropropoxy)-propanoate] results in decreased expression of COL14A1 mRNA (PMID 36270329)
- [Dietary Fats co-treated with perfluoro-n-nonanoic acid] results in increased expression of CPT1B mRNA (PMID 33483757)
- [Dietary Fats co-treated with perfluoro-n-nonanoic acid] results in increased expression of CYP2B10 mRNA (PMID 33483757)
- [PPARA gene mutant form results in increased susceptibility to perfluoro-n-nonanoic acid] which results in increased expression of CYP2B10 mRNA (PMID 25949234)
- [Dietary Fats co-treated with perfluoro-n-nonanoic acid] results in increased expression of CYP2C55 mRNA (PMID 33483757)
- [Dietary Fats co-treated with perfluoro-n-nonanoic acid] results in decreased expression of CYP39A1 mRNA (PMID 33483757)
- [Dietary Fats co-treated with perfluoro-n-nonanoic acid] results in increased expression of CYP3A44 mRNA (PMID 33483757)
- [Dietary Fats co-treated with perfluoro-n-nonanoic acid] results in increased expression of CYP4A12B mRNA (PMID 33483757)
- [Dietary Fats co-treated with perfluoro-n-nonanoic acid] results in increased expression of CYP4A31 mRNA (PMID 33483757)
- [Dietary Fats co-treated with perfluoro-n-nonanoic acid] results in decreased expression of CYP7A1 mRNA (PMID 33483757)
- [Dietary Fats co-treated with perfluoro-n-nonanoic acid] results in decreased expression of DEFB7 mRNA (PMID 33483757)
- [perfluorooctanoic acid co-treated with perfluorooctane sulfonic acid co-treated with perfluoro-n-nonanoic acid co-treated with perfluorohexanesulfonic acid co-treated with ammonium 2,3,3,3-tetrafluoro-2-(heptafluoropropoxy)-propanoate] affects the expression of DPP4 mRNA (PMID 36270329)
- [perfluoro-n-nonanoic acid co-treated with perfluorodecanoic acid co-treated with perfluoroundecanoic acid co-treated with perfluorododecanoic acid co-treated with perfluorooctanoic acid co-treated with perfluorooctane sulfonic acid] results in increased expression of DRD2 mRNA (PMID 34371090)
- [Dietary Fats co-treated with perfluoro-n-nonanoic acid] results in decreased expression of DSG1C mRNA (PMID 33483757)
- [perfluorooctanoic acid co-treated with perfluorooctane sulfonic acid co-treated with perfluoro-n-nonanoic acid co-treated with perfluorohexanesulfonic acid co-treated with ammonium 2,3,3,3-tetrafluoro-2-(heptafluoropropoxy)-propanoate] results in decreased expression of ENPEP mRNA (PMID 36270329)
- [Dietary Fats co-treated with perfluoro-n-nonanoic acid] results in increased expression of FABP3-PS1 mRNA (PMID 33483757)
- [perfluorooctane sulfonic acid co-treated with perfluorooctanoic acid co-treated with perfluoro-n-nonanoic acid co-treated with perfluorohexanesulfonic acid co-treated with ammonium 2,3,3,3-tetrafluoro-2-(heptafluoropropoxy)-propanoate] results in increased expression of FABP4 mRNA (PMID 39111555)
- [perfluorooctanoic acid co-treated with perfluorooctane sulfonic acid co-treated with perfluoro-n-nonanoic acid co-treated with perfluorohexanesulfonic acid co-treated with ammonium 2,3,3,3-tetrafluoro-2-(heptafluoropropoxy)-propanoate] results in decreased expression of FECH mRNA (PMID 36270329)
- [Dietary Fats co-treated with perfluoro-n-nonanoic acid] results in decreased expression of FPR-RS3 mRNA (PMID 33483757)
- [perfluorooctanoic acid co-treated with perfluorooctane sulfonic acid co-treated with perfluoro-n-nonanoic acid co-treated with perfluorohexanesulfonic acid co-treated with ammonium 2,3,3,3-tetrafluoro-2-(heptafluoropropoxy)-propanoate] results in decreased expression of HBB-B1 mRNA (PMID 36270329)
- PPARA protein affects the reaction [perfluoro-n-nonanoic acid results in increased expression of HOXA5 mRNA] (PMID 32534105)
- NFE2L2 protein affects the reaction [perfluoro-n-nonanoic acid results in increased expression of HOXB7 mRNA] (PMID 32534105)
- PPARA protein affects the reaction [perfluoro-n-nonanoic acid results in increased expression of HOXB7 mRNA] (PMID 32534105)
- NFE2L2 protein affects the reaction [perfluoro-n-nonanoic acid results in increased expression of HOXC5 mRNA] (PMID 32534105)
- PPARA protein affects the reaction [perfluoro-n-nonanoic acid results in increased expression of HOXC5 mRNA] (PMID 32534105)
- NFE2L2 protein affects the reaction [perfluoro-n-nonanoic acid results in increased expression of HOXD10 mRNA] (PMID 32534105)
- PPARA protein affects the reaction [perfluoro-n-nonanoic acid results in increased expression of HOXD10 mRNA] (PMID 32534105)
- [perfluorooctane sulfonic acid co-treated with perfluorooctanoic acid co-treated with perfluorohexanesulfonic acid co-treated with perfluorodecanoic acid co-treated with perfluoro-n-heptanoic acid co-treated with perfluoroundecanoic acid co-treated with perfluoro-n-nonanoic acid] results in decreased expression of HSD3B1 mRNA (PMID 39933620)
- [perfluorooctane sulfonic acid co-treated with perfluorooctanoic acid co-treated with perfluorohexanesulfonic acid co-treated with perfluorodecanoic acid co-treated with perfluoro-n-heptanoic acid co-treated with perfluoroundecanoic acid co-treated with perfluoro-n-nonanoic acid] results in decreased expression of HSD3B1 protein (PMID 39933620)
- [Dietary Fats co-treated with perfluoro-n-nonanoic acid] results in decreased expression of HSD3B5 mRNA (PMID 33483757)
- [perfluorooctanoic acid co-treated with perfluorooctane sulfonic acid co-treated with perfluoro-n-nonanoic acid co-treated with perfluorohexanesulfonic acid co-treated with ammonium 2,3,3,3-tetrafluoro-2-(heptafluoropropoxy)-propanoate] results in decreased abundance of IFNG protein (PMID 36270329)
- [perfluorooctanoic acid co-treated with perfluorooctane sulfonic acid co-treated with perfluoro-n-nonanoic acid co-treated with perfluorohexanesulfonic acid co-treated with ammonium 2,3,3,3-tetrafluoro-2-(heptafluoropropoxy)-propanoate] results in increased abundance of IL6 protein (PMID 36270329)
- [Dietary Fats co-treated with perfluoro-n-nonanoic acid] results in increased expression of KRT23 mRNA (PMID 33483757)
- [Dietary Fats co-treated with perfluoro-n-nonanoic acid] results in decreased expression of LCN2 mRNA (PMID 33483757)
- PPARA gene mutant form inhibits the reaction [perfluoro-n-nonanoic acid results in increased expression of LPL mRNA] (PMID 28049043)
- [Dietary Fats co-treated with perfluoro-n-nonanoic acid] results in decreased expression of NNMT mRNA (PMID 33483757)
- PPARA gene mutant form promotes the reaction [perfluoro-n-nonanoic acid results in increased expression of NR1H3 mRNA] (PMID 25949234)
- [Dietary Fats co-treated with perfluoro-n-nonanoic acid] results in decreased expression of OBP2A mRNA (PMID 33483757)
- [Dietary Fats co-treated with perfluoro-n-nonanoic acid] results in decreased expression of OR4K15C mRNA (PMID 33483757)
- [Dietary Fats co-treated with perfluoro-n-nonanoic acid] results in increased expression of OTOP1 mRNA (PMID 33483757)
- PPARA protein affects the reaction [perfluoro-n-nonanoic acid results in increased expression of PANK1 mRNA] (PMID 28558994)
- [Dietary Fats co-treated with perfluoro-n-nonanoic acid] results in increased expression of PDK4 mRNA (PMID 33483757)
- PPARA gene mutant form inhibits the reaction [perfluoro-n-nonanoic acid results in increased expression of PDK4 mRNA] (PMID 25689681)
- PPARA protein affects the reaction [perfluoro-n-nonanoic acid results in increased expression of PDX1 mRNA] (PMID 32534105)
- [Dietary Fats co-treated with perfluoro-n-nonanoic acid] results in increased expression of PLTP mRNA (PMID 33483757)
- [perfluorooctanoic acid co-treated with perfluoro-n-nonanoic acid] results in increased expression of PPARA mRNA (PMID 24374136)
- PPARA gene mutant form inhibits the reaction [perfluoro-n-nonanoic acid results in increased expression of SCD1 mRNA] (PMID 28049043)
- PPARA gene mutant form results in decreased susceptibility to perfluoro-n-nonanoic acid (PMID 29112762)
- PPARA protein affects the reaction [perfluoro-n-nonanoic acid results in increased expression of ZEB1 mRNA] (PMID 32534105)
- PPARA protein affects the reaction [perfluoro-n-nonanoic acid results in increased expression of ZEB2 mRNA] (PMID 32534105)
- [perfluorooctane sulfonic acid co-treated with perfluorooctanoic acid co-treated with perfluoro-n-nonanoic acid co-treated with perfluorohexanesulfonic acid co-treated with ammonium 2,3,3,3-tetrafluoro-2-(heptafluoropropoxy)-propanoate] results in increased expression of PPARG mRNA (PMID 39111555)
- [Dietary Fats co-treated with perfluoro-n-nonanoic acid] results in decreased expression of RPS20 mRNA (PMID 33483757)
- [Dietary Fats co-treated with perfluoro-n-nonanoic acid] results in decreased expression of SDR9C7 mRNA (PMID 33483757)
- [Dietary Fats co-treated with perfluoro-n-nonanoic acid] results in decreased expression of SLC10A2 mRNA (PMID 33483757)
- [Dietary Fats co-treated with perfluoro-n-nonanoic acid] results in decreased expression of SLC22A7 mRNA (PMID 33483757)
- [Dietary Fats co-treated with perfluoro-n-nonanoic acid] results in increased expression of SLC27A1 mRNA (PMID 33483757)
- [Dietary Fats co-treated with perfluoro-n-nonanoic acid] results in increased expression of SLC35F2 mRNA (PMID 33483757)
- [Dietary Fats co-treated with perfluoro-n-nonanoic acid] results in decreased expression of SLCO1A1 mRNA (PMID 33483757)
- [Dietary Fats co-treated with perfluoro-n-nonanoic acid] results in decreased expression of SLCO1A4 mRNA (PMID 33483757)
- [perfluorooctane sulfonic acid co-treated with perfluorooctanoic acid co-treated with perfluorohexanesulfonic acid co-treated with perfluorodecanoic acid co-treated with perfluoro-n-heptanoic acid co-treated with perfluoroundecanoic acid co-treated with perfluoro-n-nonanoic acid] results in decreased expression of SOD1 mRNA (PMID 39933620)
- [Dietary Fats co-treated with perfluoro-n-nonanoic acid] results in increased expression of SPTLC3 mRNA (PMID 33483757)
- [perfluoro-n-nonanoic acid co-treated with perfluorodecanoic acid co-treated with perfluoroundecanoic acid co-treated with perfluorododecanoic acid co-treated with perfluorooctanoic acid co-treated with perfluorooctane sulfonic acid] results in decreased expression of TH mRNA (PMID 34371090)
- [perfluorooctanoic acid co-treated with perfluorooctane sulfonic acid co-treated with perfluoro-n-nonanoic acid co-treated with perfluorohexanesulfonic acid co-treated with ammonium 2,3,3,3-tetrafluoro-2-(heptafluoropropoxy)-propanoate] affects the expression of TMPRSS2 mRNA (PMID 36270329)

Effects on cell and tissue processes:
- [perfluorooctane sulfonic acid co-treated with perfluorooctanoic acid co-treated with perfluorohexanesulfonic acid co-treated with perfluorodecanoic acid co-treated with perfluoro-n-heptanoic acid co-treated with perfluoroundecanoic acid co-treated with perfluoro-n-nonanoic acid] affects ATP metabolic process, in Granulosa Cells, Cells, Cultured, Mitochondria (PMID 39933620)
- [[perfluorooctane sulfonic acid co-treated with perfluorooctanoic acid co-treated with perfluorohexanesulfonic acid co-treated with perfluorodecanoic acid co-treated with perfluoro-n-heptanoic acid co-treated with perfluoroundecanoic acid co-treated with perfluoro-n-nonanoic acid] affects ATP metabolic process] which results in decreased abundance of Adenosine Triphosphate, in Granulosa Cells, Cells, Cultured, Mitochondria (PMID 39933620)
- perfluoro-n-nonanoic acid affects bile acid and bile salt transport, in Liver (PMID 29112762)
- perfluoro-n-nonanoic acid results in increased bile acid secretion, in Serum (PMID 29112762)
- perfluoro-n-nonanoic acid affects cholesterol homeostasis, in Liver (PMID 29112762)
- [perfluoro-n-nonanoic acid affects cholesterol metabolic process] which results in decreased abundance of Cholesterol, in Serum (PMID 30294798)
- [perfluorooctane sulfonic acid co-treated with perfluorooctanoic acid co-treated with perfluorohexanesulfonic acid co-treated with perfluorodecanoic acid co-treated with perfluoro-n-heptanoic acid co-treated with perfluoroundecanoic acid co-treated with perfluoro-n-nonanoic acid] affects estrogen secretion, in Granulosa Cells, Cells, Cultured, Extracellular Fluid (PMID 39933620)
- [[perfluorooctane sulfonic acid co-treated with perfluorooctanoic acid co-treated with perfluorohexanesulfonic acid co-treated with perfluorodecanoic acid co-treated with perfluoro-n-heptanoic acid co-treated with perfluoroundecanoic acid co-treated with perfluoro-n-nonanoic acid] affects estrogen secretion] which results in decreased secretion of Estradiol, in Granulosa Cells, Cells, Cultured, Extracellular Fluid (PMID 39933620)
- perfluoro-n-nonanoic acid promotes the reaction [Rosiglitazone promotes the reaction [[1-Methyl-3-isobutylxanthine co-treated with INS1 protein co-treated with Dexamethasone] results in increased fat cell differentiation]], in 3T3-L1 Cells (PMID 34800597)
- [perfluorooctane sulfonic acid co-treated with perfluorooctanoic acid co-treated with perfluoro-n-nonanoic acid co-treated with perfluorohexanesulfonic acid co-treated with ammonium 2,3,3,3-tetrafluoro-2-(heptafluoropropoxy)-propanoate] results in increased fat cell differentiation, in Bone Marrow, Mesoderm, Cells (PMID 39111555)
- [perfluorooctane sulfonic acid co-treated with perfluorooctanoic acid co-treated with perfluoro-n-nonanoic acid co-treated with perfluorohexanesulfonic acid co-treated with ammonium 2,3,3,3-tetrafluoro-2-(heptafluoropropoxy)-propanoate] results in increased fat cell differentiation, in Bone Marrow (PMID 39111555)
- [perfluorooctane sulfonic acid co-treated with perfluorooctanoic acid co-treated with perfluorohexanesulfonic acid co-treated with perfluorodecanoic acid co-treated with perfluoro-n-heptanoic acid co-treated with perfluoroundecanoic acid co-treated with perfluoro-n-nonanoic acid] affects lipid oxidation, in Granulosa Cells, Cells, Cultured (PMID 39933620)
- [[perfluorooctane sulfonic acid co-treated with perfluorooctanoic acid co-treated with perfluorohexanesulfonic acid co-treated with perfluorodecanoic acid co-treated with perfluoro-n-heptanoic acid co-treated with perfluoroundecanoic acid co-treated with perfluoro-n-nonanoic acid] affects regulation of mitochondrial membrane potential] which results in increased mitochondrial depolarization, in Granulosa Cells, Cells, Cultured, Mitochondria (PMID 39933620)
- [perfluorooctane sulfonic acid co-treated with perfluorooctanoic acid co-treated with perfluorohexanesulfonic acid co-treated with perfluorodecanoic acid co-treated with perfluoro-n-heptanoic acid co-treated with perfluoroundecanoic acid co-treated with perfluoro-n-nonanoic acid] results in increased mitochondrial depolarization, in Granulosa Cells, Cells, Cultured, Mitochondria (PMID 39933620)
- perfluoro-n-nonanoic acid results in increased negative regulation of catalase activity, in Testis (PMID 30294798)
- [[perfluoro-n-nonanoic acid co-treated with perfluorodecanoic acid co-treated with perfluoroundecanoic acid co-treated with perfluorododecanoic acid co-treated with perfluorooctanoic acid co-treated with perfluorooctane sulfonic acid] results in increased negative regulation of dopamine biosynthetic process] which results in decreased abundance of Dopamine, in Brain (PMID 34371090)
- perfluoro-n-nonanoic acid affects negative regulation of flagellated sperm motility, in Spermatozoa (PMID 30294798)
- perfluoro-n-nonanoic acid results in increased negative regulation of superoxide dismutase activity, in Testis (PMID 30294798)
- perfluoro-n-nonanoic acid results in increased negative regulation of testosterone secretion, in Serum (PMID 30294798)
- [perfluorooctane sulfonic acid co-treated with perfluorooctanoic acid co-treated with perfluorohexanesulfonic acid co-treated with perfluorodecanoic acid co-treated with perfluoro-n-heptanoic acid co-treated with perfluoroundecanoic acid co-treated with perfluoro-n-nonanoic acid] results in decreased oxidative phosphorylation, in Granulosa Cells, Cells, Cultured, Mitochondria (PMID 39933620)
- perfluoro-n-nonanoic acid results in increased positive regulation of cell size, in Hepatocytes (PMID 28049043)
- perfluoro-n-nonanoic acid results in increased positive regulation of sequestering of triglyceride, in Liver (PMID 28049043)
- [perfluorooctane sulfonic acid co-treated with perfluorooctanoic acid co-treated with perfluorohexanesulfonic acid co-treated with perfluorodecanoic acid co-treated with perfluoro-n-heptanoic acid co-treated with perfluoroundecanoic acid co-treated with perfluoro-n-nonanoic acid] affects progesterone secretion, in Granulosa Cells, Cells, Cultured, Extracellular Fluid (PMID 39933620)
- [[perfluorooctane sulfonic acid co-treated with perfluorooctanoic acid co-treated with perfluorohexanesulfonic acid co-treated with perfluorodecanoic acid co-treated with perfluoro-n-heptanoic acid co-treated with perfluoroundecanoic acid co-treated with perfluoro-n-nonanoic acid] affects progesterone secretion] which results in decreased secretion of Progesterone, in Granulosa Cells, Cells, Cultured, Extracellular Fluid (PMID 39933620)
- [perfluorooctane sulfonic acid co-treated with perfluorooctanoic acid co-treated with perfluorohexanesulfonic acid co-treated with perfluorodecanoic acid co-treated with perfluoro-n-heptanoic acid co-treated with perfluoroundecanoic acid co-treated with perfluoro-n-nonanoic acid] affects reactive oxygen species metabolic process, in Granulosa Cells, Cells, Cultured (PMID 39933620)
- [[perfluorooctane sulfonic acid co-treated with perfluorooctanoic acid co-treated with perfluorohexanesulfonic acid co-treated with perfluorodecanoic acid co-treated with perfluoro-n-heptanoic acid co-treated with perfluoroundecanoic acid co-treated with perfluoro-n-nonanoic acid] affects reactive oxygen species metabolic process] which results in increased abundance of Reactive Oxygen Species, in Granulosa Cells, Cells, Cultured (PMID 39933620)
- perfluoro-n-nonanoic acid affects regulation of bile acid biosynthetic process, in Liver (PMID 29112762)
- perfluoro-n-nonanoic acid affects regulation of cholesterol biosynthetic process, in Liver (PMID 29112762)
- perfluoro-n-nonanoic acid affects regulation of cholesterol transport, in Liver (PMID 29112762)
- [Dietary Fats co-treated with perfluoro-n-nonanoic acid] affects regulation of lipid metabolic process, in Liver (PMID 33483757)
- [perfluorooctane sulfonic acid co-treated with perfluorooctanoic acid co-treated with perfluorohexanesulfonic acid co-treated with perfluorodecanoic acid co-treated with perfluoro-n-heptanoic acid co-treated with perfluoroundecanoic acid co-treated with perfluoro-n-nonanoic acid] affects regulation of mitochondrial membrane potential, in Granulosa Cells, Cells, Cultured, Mitochondria (PMID 39933620)
- [perfluorooctane sulfonic acid co-treated with perfluorooctanoic acid co-treated with perfluorohexanesulfonic acid co-treated with perfluorodecanoic acid co-treated with perfluoro-n-heptanoic acid co-treated with perfluoroundecanoic acid co-treated with perfluoro-n-nonanoic acid] results in decreased superoxide dismutase activity, in Granulosa Cells, Cells, Cultured (PMID 39933620)
